Myo1e: innate immunity interactions
Curated in InnateDB. Organism: Mus musculus.

- Eed interacts with Myo1e (physical association). coimmunoprecipitation, stem cell, embryo, PMID 24457600; affinity chromatography technology, PMID 24457600